Possible Homo sapiens genes, matched automatically to the figure's text: CHMP3, TSG101, TTR, CHMP6

Caption: Pal/Rim signaling cascades in Aspergillus nidulans, Saccharomyces cerevisiae, and Candida albicans. External pH sensing involves the plasma membrane complex, comprising PalH/Rim21-Dfg16 and its assistant, PalI/Rim9, an arrestin-like protein PalF/Rim8, and PalC/Rim23. At alkaline-neutral pH, the plasma membrane complex is endocytosed through PalF/Rim8 ubiquitination, which triggers interactions with the ESCRT complexes involved in the multivesicular body endocytic pathway. Vps32, a key component of ESCRT-III, interacts with PalC/Rim23 and PalA/Rim20. PalA/Rim20 in conjunction with PalB/Rim13 (the signaling protease) are members of the endosomal signaling complex and recruit PacC/Rim101. PalB/Rim13 mediates the cytoplasmic proteolysis of the full-length PacC/Rim101. In A. nidulans, a second processing event occurs independently of PalB. In all species, whether PalI/Rim9 is endocytosed together with PalC/Rim23, PalH/Rim21, and PalF/Rim8 has not been demonstrated. In C. albicans, the role of Vps23 has not been described. Also in C. albicans, Rim8 is not ubiquitinated but hyperphosphorylated and it associates with Rim21 and Rim101, suggesting a role in bridging the cortical and the endosomal signaling complexes.
Paper: pH Signaling in Human Fungal Pathogens: a New Target for Antifungal Strategies. Muriel Cornet, et al. Eukaryot Cell. 2014 Mar;13(3):342-352. PMC3957587, F1
Pathway figure: Pal/Rim signaling cascades in Aspergillus nidulans, Saccharomyces cerevisiae, and Candida albicans
